Pathway figure: Expected flavonoid biosynthesis pathway in maize
Paper: Linking anthocyanin diversity, hue, and genetics in purple corn. Laura A Chatham, et al. G3 (Bethesda). 2021 Feb;11(2):jkaa062. PMC8022952, F1
Automatic matches of the figure's words to Homo sapiens gene names (unchecked): C2, SM2, SM1

Caption: Expected flavonoid biosynthesis pathway in maize. Gray boxes indicate families of compounds that are intermediates in the pathway. Colored boxes represent endpoints of the pathway. Gene product abbreviations (blue) and genes (red) can be found in . Schematics at the bottom represent the predicted regulatory factors for early or late biosynthetic genes (left) and the trafficking and storage of anthocyanins in vacuoles (right).
